Relations of Saccharomyces cerevisiae D-Glucosamine phosphate in KEGG, through Pathway Commons
These relations were computed from reaction records, so a cited paper may support only one of the underlying steps.

D-Glucosamine phosphate is produced from 2-amino-2-deoxy-D-glucopyranose.
D-Glucosamine phosphate is used to produce 2-amino-2-deoxy-D-glucopyranose; ATP; N-acetyl-D-glucosamine 6-phosphate [PMID 18675810]; coenzyme A [PMID 18675810].
D-Glucosamine phosphate reacts with ADP; acetyl-CoA [PMID 18675810].